MNXR166869: reaction in the MetaNetX namespace

Reaction: C20 sphinganine + phosphate = C20 sphinganine 1-phosphate + H2O
Mass and charge balanced.

The same reaction in each source database:
- Rhea 33391: C20 sphinganine 1-phosphate + H2O = C20 sphinganine + phosphate
